Type: protein
Organism: Homo sapiens

Targets:
- [this protein] up-regulates the activity of CHEK2 by dephosphorylation at Thr68. PMID 16311512
- [this protein] up-regulates MDM2 by dephosphorylation at Ser395. PMID 17936559
- [this protein] stabilizes MDM4 by dephosphorylation at Ser403. PMID 33309518, PMID 19808970
- [this protein] up-regulates the activity of RBM38 by dephosphorylation at Ser195. PMID 25823026
- [this protein] up-regulates the activity of RUNX2 by dephosphorylation. PMID 23907458
- [this protein] down-regulates the activity of ATM by dephosphorylation at Ser1981, Ser367. PMID 16949371, PMID 18265945
- [this protein] down-regulates ATM by dephosphorylation. PMID 19360021
- [this protein] down-regulates the activity of BAX by dephosphorylation. PMID 23907458
- [this protein] down-regulates the activity of CDKN1B by dephosphorylation at Ser140. PMID 31959038
- [this protein] down-regulates CHEK1 by dephosphorylation at Ser345. PMID 15870257
- [this protein] down-regulates the activity of CHEK1 by dephosphorylation at Ser345. PMID 18265945, PMID 15870257
- [this protein] down-regulates the activity of GPI by dephosphorylation. PMID 28185954
- [this protein] down-regulates H2AX by dephosphorylation at Ser140. PMID 20118229
- [this protein] down-regulates the activity of KDM1A by dephosphorylation at Ser137, Ser131. PMID 25999347
- [this protein] down-regulates MAPK12 by dephosphorylation at Thr183. PMID 15870257
- [this protein] down-regulates the activity of MAPK14 by dephosphorylation. PMID 19713933, PMID 11101524
- [this protein] destabilizes MDM2 by dephosphorylation at Ser395. PMID 17936559
- [this protein] down-regulates the activity of RPS6KA3 by dephosphorylation at Ser386, Thr577, Ser369, Ser227. PMID 15206906
- [this protein] down-regulates TP53 by dephosphorylation at Ser15. PMID 15870257
- [this protein] down-regulates the activity of TP53 by dephosphorylation at Ser15. PMID 15870257
- [this protein] destabilizes TP53 by dephosphorylation at Ser15. PMID 18265945
- [this protein] down-regulates the activity of TP53BP1 by dephosphorylation at Thr543. PMID 31619012
- [this protein] down-regulates the activity of UNG by dephosphorylation. PMID 15327777

Regulator: PPM1D
Identifier: O15297
Protein name: Protein phosphatase 1D